AbfR regulon
Bifidobacterium longum NCC2705, RegPrecise 3

Biological process: Arabinose oligosaccharide utilization
Regulator family: LacI
Regulator locus tag: BL0543, BL1613
Regulog: AbfR - Bifidobacteriaceae
Regulator type: Transcription factor
Size: 3 genes in 2 operons
Method: comparative genomics reconstruction; positions are relative to the first gene's start codon

Regulated operons:
- abfA-abfR. Site: TCAGTACAAGGTTGTACTAC at -131 (score 6.6). Genes: abfA (BL0544): Alpha-N-arabinofuranosidase (EC 3.2.1.55); abfR (BL0543): Transcriptional regulator of arabinofuranosidase, LacI family.
- abfA. Site: GAAGTACAAGGTTGTATTAA at -153 (score 6.4). Genes: abfA (BL1611): Alpha-N-arabinofuranosidase (EC 3.2.1.55).
